Chromosome II of S
Sophorolipids: multifunctional microbial glycolipids with diverse bioactivities and applications. Chaozhi Wang, et al. Biotechnol Biofuels Bioprod. 2026;19(NA). PMC12821877, F2

A: Chromosome II of S. bombicola showing the complete SL biosynthetic gene cluster and the lactonization gene (sble) at the opposite end. B: Pathway for SL biosynthesis by S. bombicola
